MNXR156268: CDP-ethanolamine: diacylglycerol ethanolamine phosphotransferase (16:0/18:3(6Z,9Z,12Z))

Reaction: 1,2-Diacyl-sn-glycerol(16:0/18:3(6Z,9Z,12Z)) + CDP-ethanolamine = Phosphatidylethanolamine(16:0/18:3(6Z,9Z,12Z)) + CMP
Not balanced or not checked.
Compounds:
- 1,2-Diacyl-sn-glycerol(16:0/18:3(6Z,9Z,12Z)) (MNXM1091515; biggM:12dgr160183n6)
- CDP-ethanolamine (MNXM1103456; chebi:57876), C11H19N4O11P2, charge -1, SMILES NC1=NC(=O)N([C@@H]2O[C@H](COP(=O)([O-])OP(=O)([O-])OCC[NH3+])[C@@H](O)[C@H]2O)C=C1
- Phosphatidylethanolamine(16:0/18:3(6Z,9Z,12Z)) (MNXM1093851; biggM:pe160183n6)
- CMP (MNXM1103302; chebi:60377), C9H12N3O8P, charge -2, SMILES NC1=NC(=O)N([C@@H]2O[C@H](COP(=O)([O-])[O-])[C@@H](O)[C@H]2O)C=C1

The same reaction in each source database:
- BiGG ETHAPT_PALM_GLNA_c (CDP-ethanolamine: diacylglycerol ethanolamine phosphotransferase (16:0/18:3(6Z,9Z,12Z))): CMP C9H12N3O8P + H+ + Phosphatidylethanolamine(16:0/18:3(6Z,9Z,12Z)) = CDPethanolamine C11H19N4O11P2 + 1,2-Diacyl-sn-glycerol(16:0/18:3(6Z,9Z,12Z))
